Rho GTPase-activating protein 32 (gene ARHGAP32, UniProt A7KAX9, HMDBP07971, locus 11q24.3); also called Brain-specific Rho GTPase-activating protein, GAB-associated Cdc42/Rac GTPase-activating protein, GC-GAP, GTPase regulator interacting with TrkA, Rho-type GTPase-activating protein 32, Rho/Cdc42/Rac GTPase-activating protein RICS, RhoGAP involved in the beta-catenin-N-cadherin and NMDA receptor signaling, p200RhoGAP, p250GAP

Organism: Homo sapiens
Location: Cytoplasm; Golgi apparatus membrane; Endosome membrane; Membrane; Endoplasmic reticulum membrane; Cell junction; synapse; Cell projection; dendritic spine; postsynaptic cell membrane; postsynaptic density; cell cortex
General function: Involved in protein binding
Specific function: GTPase-activating protein (GAP) promoting GTP hydrolysis on RHOA, CDC42 and RAC1 small GTPases. May be involved in the differentiation of neuronal cells during the formation of neurite extensions. Involved in NMDA receptor activity-dependent actin reorganization in dendritic spines. May mediate cross-talks between Ras- and Rho-regulated signaling pathways in cell growth regulation. Isoform 2 has higher GAP activity
Domains: PX (PF00787), SH3_1 (PF00018), RhoGAP (PF00620)

Associated metabolites
Calcium; Guanosine triphosphate; N-Methyl-D-aspartic acid

Gene Ontology
Component: intracellular; cell part
Function: phosphoinositide binding; phospholipid binding; binding; protein binding; lipid binding
Process: regulation of biological process; biological regulation; cellular process; regulation of cellular process; signal transduction; cell communication

References
PMID 15489334, PMID 19690332, PMID 18691976, PMID 19413330, PMID 19534553, PMID 9872452, PMID 12446789, PMID 12819203, PMID 17663722, PMID 12788081, PMID 12454018, PMID 12531901, PMID 12857875